DotU2 (dotU2, PA1668)

Organism: Pseudomonas aeruginosa PAO1
Location: Cytoplasmic
General function: protein secretion by the type VI secretion system

Gene Ontology:
Process: protein secretion by the type VI secretion system